MNXR149055: trans hex-2-enoyl-[acp]-reductase

Reaction: NADH + H(+) + O-(S-2E-hexenoylpantetheine-4'-phosphoryl)-L-serine residue = O-(S-hexanoylpantetheine-4'-phosphoryl)-L-serine residue + NAD(+)
Mass and charge balanced.
Compounds:
- NADH (MNXM10; chebi:57945), C21H27N7O14P2, charge -2, SMILES NC(=O)C1=CN([C@@H]2O[C@H](COP(=O)([O-])OP(=O)([O-])OC[C@H]3O[C@@H](N4C=NC5=C4N=CN=C5N)[C@H](O)[C@@H]3O)[C@@H](O)[C@H]2O)C=CC1
- H(+) (MNXM1; mnx:PROTON), H, charge 1, SMILES [H+]
- O-(S-2E-hexenoylpantetheine-4'-phosphoryl)-L-serine residue (MNXM728715; chebi:78458), C20H33N3O9PS*2, charge -1, SMILES [*]N[C@@H](COP(=O)([O-])OCC(C)(C)[C@@H](O)C(=O)NCCC(=O)NCCSC(=O)/C=C/CCC)C([*])=O
- O-(S-hexanoylpantetheine-4'-phosphoryl)-L-serine residue (MNXM728620; chebi:78459), C20H35N3O9PS*2, charge -1, SMILES [*]N[C@@H](COP(=O)([O-])OCC(C)(C)[C@@H](O)C(=O)NCCC(=O)NCCSC(=O)CCCCC)C([*])=O
- NAD(+) (MNXM8; chebi:57540), C21H26N7O14P2, charge -1, SMILES NC(=O)C1=CC=C[N+]([C@@H]2O[C@H](COP(=O)([O-])OP(=O)([O-])OC[C@H]3O[C@@H](N4C=NC5=C4N=CN=C5N)[C@H](O)[C@@H]3O)[C@@H](O)[C@H]2O)=C1
EC numbers: 1.3.1.9 (enoyl-[acyl-carrier-protein] reductase (NADH))

The same reaction in each source database:
- MetaCyc RXN-9658 (trans hex-2-enoyl-[acp]-reductase): a hexanoyl-[acp] + NAD+ <= a (2E)-hex-2-enoyl-[acp] + NADH + H+
